mitochondrial L-carnitine shuttle
Source: HumanCyc, through Pathway Commons. Organism: Homo sapiens.
Pathway Commons derived these pairs by rule from the database's reactions. Any PMIDs belong to those reactions, and may not test the pair.

Relations between its molecules:
- CPT1A catalyses a step that precedes the step catalysed by CPT1B [PMID 44, 1988962, 3955080, 7551818, 7977144, 8214594 and 33 more]; CPT1C [PMID 44, 1988962, 3955080, 7551818, 7977144, 8214594 and 32 more]; CPT2 [PMID 1528846, 9691089, 29425493].
- CPT1B catalyses a step that precedes the step catalysed by CPT1A [PMID 44, 1988962, 3955080, 7551818, 7977144, 8214594 and 32 more]; CPT1C [PMID 44, 1988962, 3955080, 7551818, 7977144, 8214594 and 31 more]; CPT2 [PMID 44, 1528846, 1988962, 3955080, 7551818, 7977144 and 32 more].
- CPT1C catalyses a step that precedes the step catalysed by CPT1A [PMID 44, 1988962, 3955080, 7551818, 7977144, 8214594 and 31 more]; CPT1B [PMID 44, 1988962, 3955080, 7551818, 7977144, 8214594 and 31 more]; CPT2 [PMID 44, 1528846, 1988962, 3955080, 7551818, 7977144 and 31 more].
- CPT2 catalyses a step that precedes the step catalysed by CPT1A [PMID 1528846, 9691089]; CPT1B [PMID 44, 1528846, 1988962, 3955080, 7551818, 7977144 and 32 more]; CPT1C [PMID 44, 1528846, 1988962, 3955080, 7551818, 7977144 and 31 more].
- coenzyme A(4-) is consumed under control of CPT1A [PMID 44, 3955080, 7551818, 7977144, 8214594, 8491807 and 29 more]; CPT1B [PMID 44, 3955080, 7551818, 7977144, 8214594, 8491807 and 29 more]; CPT1C [PMID 44, 3955080, 7551818, 7977144, 8214594, 8491807 and 28 more]; CPT2 [PMID 44, 1528846, 1988962, 3955080, 7551818, 7711730 and 32 more].
- coenzyme A(4-) is used to produce (R)-carnitine [PMID 44, 2005, 1528846, 1735445, 1988962, 2355017 and 48 more]; long-chain fatty acyl-CoA.
- CPT1A controls production of (R)-carnitine [PMID 44, 3955080, 7551818, 7977144, 8214594, 8491807 and 29 more]; long-chain fatty acyl-CoA [PMID 9691089].
- CPT1B controls production of (R)-carnitine [PMID 44, 3955080, 7551818, 7977144, 8214594, 8491807 and 29 more]; long-chain fatty acyl-CoA [PMID 9344464].
- CPT1C controls production of (R)-carnitine [PMID 44, 3955080, 7551818, 7977144, 8214594, 8491807 and 28 more]; long-chain fatty acyl-CoA.
- CPT2 controls production of (R)-carnitine [PMID 44, 1528846, 1988962, 3955080, 7551818, 7977144 and 31 more]; long-chain fatty acyl-CoA [PMID 1528846].
- SLC25A20 controls transport of the chemical (R)-carnitine [PMID 14598172]; O-palmitoyl-L-carnitine [PMID 9399886, 14598172].

Genes (5): CPT1A, CPT1B, CPT1C, CPT2, SLC25A20
Small molecules (4): (R)-carnitine; O-palmitoyl-L-carnitine; coenzyme A(4-); long-chain fatty acyl-CoA